A biochemical reaction

Equation:
(2R,3S)-3-Isopropylmalate + NAD+ <=> 4-Methyl-2-oxopentanoate + CO2 + NADH + H+

Compounds:
NAD+ (C00003, C21H28N7O14P2)
NADH (C00004, C21H29N7O14P2)
CO2 (C00011, CO2)
H+ (C00080, H)
4-Methyl-2-oxopentanoate (C00233, C6H10O3)
(2R,3S)-3-Isopropylmalate (C04411, C7H12O5)

Substrate-product pairs:
NAD+ / NADH (RC00001)
4-Methyl-2-oxopentanoate / (2R,3S)-3-Isopropylmalate (RC03036)

Pathways:
2-Oxocarboxylic acid metabolism (map01210)
Biosynthesis of amino acids (map01230)

Name of this reaction: (2R,3S)-3-isopropylmalate:NAD+ oxidoreductase
KEGG reaction R10052

Enzymes:
3-isopropylmalate dehydrogenase (EC 1.1.1.85)

Orthologs:
3-isopropylmalate dehydrogenase (leuB, IMDH, K00052): budding yeast LEU2; Arabidopsis IMD3, IMD2; E. coli leuB
3-isopropylmalate/methylthioalkylmalate dehydrogenase (MAM-D, IMDH3, K21360): Arabidopsis IMD1

Comment:
two-step reaction (see R04426+R01652)

Cross-references:
RHEA: 32274
